Type: chemical
Organism: Homo sapiens

Targets:
- [this chemical] down-regulates the activity of HDAC1 by chemical inhibition. PMID 17868033, PMID 20139990
- [this chemical] down-regulates the activity of HDAC2 by chemical inhibition. PMID 20139990, PMID 17868033
- [this chemical] down-regulates the activity of HDAC3 by chemical inhibition. PMID 17868033, PMID 20139990
- [this chemical] down-regulates the activity of HDAC4 by chemical inhibition. PMID 17868033, PMID 20139990
- [this chemical] down-regulates the activity of HDAC5 by chemical inhibition. PMID 20139990
- [this chemical] down-regulates the activity of HDAC6 by chemical inhibition. PMID 20139990, PMID 17868033
- [this chemical] down-regulates the activity of HDAC7 by chemical inhibition. PMID 17868033, PMID 20139990
- [this chemical] down-regulates the activity of HDAC8 by chemical inhibition. PMID 20139990, PMID 17868033
- [this chemical] down-regulates the activity of HDAC9 by chemical inhibition. PMID 20139990, PMID 17868033

Regulator: belinostat
Identifier: CHEBI:61076